aldehyde dehydrogenase
KEGG ortholog K04021
Symbol: eutE

## Reactions catalysed
Acetaldehyde + CoA + NAD+ <=> Acetyl-CoA + NADH + H+ (R00228)

## Pathways
Pyruvate metabolism (map00620)
Metabolic pathways (map01100)
Microbial metabolism in diverse environments (map01120)

## Genes in model organisms
Escherichia coli K-12 MG1655: eutE

## Cross-references
COG: COG1012

## References
Stojiljkovic I et al. Ethanolamine utilization in Salmonella typhimurium: nucleotide sequence, protein expression, and mutational analysis of the cchA cchB eutE eutJ eutG eutH gene cluster. J Bacteriol 177:1357-66 (1995) PMID:7868611
Brinsmade SR et al. Minimal functions and physiological conditions required for growth of salmonella enterica on ethanolamine in the absence of the metabolosome. J Bacteriol 187:8039-46 (2005) doi:10.1128/JB.187.23.8039-8046.2005
